Pathway figure: Summary of present findings
Paper: The Preoptic Area and the RFamide-Related Peptide Neuronal System Gate Seasonal Changes in Chemosensory Processing. Kimberly J Jennings, et al. Integr Comp Biol. 2017 Nov;57(5):1055-1065. PMC6251579, F4
Automatic matches of the figure's words to Homo sapiens gene names (unchecked): CGA, KLK15, PIR, LHB, GNRH1, SGMS1, ARC, MEA1, NPVF

Caption: Summary of present findings. (A) Diagram of neural loci through which chemosensory information is processed. Unlike upstream chemosensory processing loci, the response of the POA to chemosensory information is modulated by photoperiod, represented by dark shading. Symbol ♀ represents chemosensory information, i.e., FHVS. (B) Diagram of the neuroendocrine reproductive axis. The RFRP neuronal system is sensitive to chemosensory information, and this response is modulated by photoperiod. The dotted line indicates that the pathway by which chemosensory information is transmitted to the RFRP neuronal system remains to be established.
